Regulation of adiposity by mTORC1
Regulation of adiposity by mTORC1. Juliana Magdalon, et al. Einstein (Sao Paulo). 2017 Oct-Dec;15(4):507-511. PMC5875170, F2

. Overview of mechanistic target of rapamycin complex 1 signaling pathway and function (mTOR).

Candidate Homo sapiens genes, from OCR of the figure and alias matching: RHEB, DEPTOR, MLST8, ULK1
